Regulon: NrtR regulon
Species: Streptomyces scabiei 87.22
Database: RegPrecise 3
Biological process: NAD biosynthesis
Effector: Adenosine diphosphate ribose
Regulator family: NrtR
Regulator locus tag: SCAB_71891, SCAB_24481
Regulog: NrtR - Streptomycetaceae
Regulator type: Transcription factor
Regulation mode: repressor
Size: 7 genes in 4 operons
Method: comparative genomics reconstruction; positions are relative to the first gene's start codon

Regulated operons:
- orfX-orfY. Sites: ATCTCGTCCCCTTGACGATAA at -92 (score 4.7); TTATCGTCTGAGTGACACTAA at -59 (score 5.5). Genes: orfX (SCAB_23161): NrtR-regulated hypothetical OrfX; orfY (SCAB_23171): NrtR-regulated hypothetical OrfY.
- nrtR1-draG-PF10127. Sites: TTATAGTCGTTCTGACTATTA at -52 (score 6.2); TATTAGTCATGGTGACCATAA at -36 (score 5.5). Genes: nrtR1 (SCAB_71891): Nudix-related transcriptional regulator NrtR; draG (SCAB_71901): NrtR-regulated ADP-ribosyl-glycohydrolase DraG; PF10127 (SCAB_71911): Nucleotidyltransferase, predicted.
- nrtR2. Site: TTATCGTCAGGCAGACGACTA at -31 (score 4.9). Genes: nrtR2 (SCAB_24481): Nudix-related transcriptional regulator NrtR.
- nadE. Site: ATAATGTCGCTCTGACGATTA at -31 (score 5). Genes: nadE (SCAB_66451): NAD synthetase (EC 6.3.1.5).
